Pathway figure: Lovastatin Induces Multiple Stress Pathways
Paper: Lovastatin Induces Multiple Stress Pathways Including LKB1/AMPK Activation That Regulate Its Cytotoxic Effects in Squamous Cell Carcinoma Cells. Laurie Ma, et al. PLoS One. 2012;7(9):e46055. PMC3460930, Figure 1
Text mining of the figure suggests these Homo sapiens genes: EGFR, ATF3, EIF2A, CCND1, TSC2, ATF4, MTOR

Caption: (A) Lovastatin-induced apoptosis is regulated in part by the inhibition of the epidermal growth factor receptor (EGFR) mimicking growth factor withdrawal and the induction of the Integrated Stress Response (ISR) through induction of GCN2. In this study, we evaluated the potential of lovastatin to activate the LKB1/AMPK pathway that is induced upon ATP depletion. (B) Western blot analysis of SCC25 cells treated for 24 hrs showing lovastatin regulation of downstream targets of the EGFR (pAKT), the ISR (ATF3) and common targets of all three pathways including the cell cycle regulators cyclinD1and p21 and a regulator of protein translation, 4EBP1. Densitometric analysis of 4EBP1 is presented where the ratio of p4EBP1 to 4EBP1 expression was determined with the control untreated SCC25 cell line value represented as 1.00 for ease of presentation.
